Suprofen
Homo sapiens, Comparative Toxicogenomics Database, MeSH D013496

Suprofen results in increased expression of mRNA:
- GCLC, GCLM (PMID 11909699)

Suprofen results in decreased activity of protein:
- DHRS11 (PMID 30926317)
